SynGO synapse annotation of Sipa1l1
Organism: Rattus norvegicus
Type: Gene Ontology causal activity model
Rationale: 7/11/2017 Pim Fig.4: SPAR Recruits PSD-95 to F-Actin in COS cells Fig.5: SPAR is co-localized with PSD-95 in dendritic spines, and SPAR-enlarged spines showed more intense staining for PSD-95 (Figure 5E2, arrow) compared to spines of untransfected cells (Figure 5E2, arrowhead). Together this means that SPAR regulates recruitment of the postsynaptic scaffold.. Experimental description: Cultured hippocampal neurons were used to study the function of SIPA1L1/SPAR in regulating dendritic spine morphology. Literal from M&M: "Neuronal Culture, Transfection, and Immunostaining For spine morphology studies, hippocampal primary neuronal cultures prepared from embryonic day (E) 18-19 rat embryos were plated at high density (~750 cells mm-2) (Sala et al., 2000)." 7/11/2017 Pim - Overexpressed protein is of rat species: "Complete SPAR cDNA was obtained by PCR from a rat brain Marathon library using specific primers (GenBank accession #AF026504)."

Annotated activities:
1. activity of Sipa1l1 [cell-based assay, confocal microscopy, over expression analysis: PMID 11502259]
   part of: regulation of postsynaptic density assembly (occurs in glutamatergic synapse (part of hippocampal formation)) [PMID 11502259]

Gene products: Sipa1l1